MNXR113498: (-)-secoisolariciresinol:NAD+ oxidoreductase

Reaction: 2 NADH (MNXM10) + 2 H(+) (MNXM1) + (-)-matairesinol (MNXM728120) = 2 NAD(+) (MNXM8) + (-)-secoisolariciresinol (MNXM9367)
Mass and charge balanced.
EC numbers: 1.1.1.331 (secoisolariciresinol dehydrogenase)

The same reaction in each source database:
- KEGG R10129 ((-)-secoisolariciresinol:NAD+ oxidoreductase): Secoisolariciresinol + 2 NAD+ <=> Matairesinol + 2 NADH + 2 H+
- MetaCyc RXN-13433: (-)-secoisolariciresinol + 2 NAD+ => (-)-matairesinol + 2 NADH + 2 H+
- Rhea 33887: (-)-secoisolariciresinol + 2 NAD(+) = (-)-matairesinol + 2 NADH + 2 H(+)
- ModelSEED rxn40024 ((-)-secoisolariciresinol:NAD+ oxidoreductase): 2 NAD + Secoisolariciresinol = 2 NADH + 2 H+ + Matairesinol
